SUP53 (SGD:S000006637)
GO-CAM causal activity model. Organism: Saccharomyces cerevisiae S288C.

Annotated activities:
- SUP53 acts in translational elongation [curator inference: PMID 9023104]
- SUP53 has triplet codon-amino acid adaptor activity [match to sequence model: PMID 9023104]
Other statements:
- SUP53 (located in cytosol) [curator inference: PMID 9023104]